MNXR135104: CHLREDRAFT_142823 hypothetical protein  [SP:A8I7C1_CHLRE]

Reaction: a beta-D-glucuronoside (MNXM10548) + UDP (MNXM1102128) = UDP-alpha-D-glucuronate (MNXM1104890) + A (MNXM35)
Not balanced or not checked.
EC numbers: 2.4.1.17 (glucuronosyltransferase)

The same reaction in each source database:
- ModelSEED rxn05992 (CHLREDRAFT_142823 hypothetical protein  [SP:A8I7C1_CHLRE]; CHLREDRAFT_142823 hypothetical protein [SP:A8I7C1_CHLRE]; R_R01383_c; UDPglucuronate beta-D-glucuronosyltransferase(acceptor-unspecific)): UDPglucuronate + A = UDP + Glucuronide
